EC 6.3.2.16, D-alanine---alanyl-poly(glycerolphosphate) ligase (SABIO-RK enzyme)
Other names: D-alanine:alanyl-poly(glycerolphosphate) ligase (ADP-forming); D-alanyl-alanyl-poly(glycerolphosphate) synthetase; D-alanine:membrane-acceptor ligase; D-alanylalanylpoly(phosphoglycerol) synthetase; D-alanyl-poly(phosphoglycerol) synthetase; D-alanine-membrane acceptor-ligase
Class: Ligases > Forming carbon-nitrogen bonds > Acid--amino-acid ligases (peptide synthases)

Reactions measured:
- ATP + D-Alanine + Alanyl-poly(glycerolphosphate) <-> ADP + Phosphate + D-Alanyl-alanyl-poly(glycerolphosphate)
- ATP + Alanyl-poly(glycerolphosphate) + alpha-Aminobutyrate <-> ADP + Phosphate + 2-Aminobutanoyl-alanyl-poly(glycerolphosphate)
- ATP + D-2-Aminobutyrate + Alanyl-poly(glycerolphosphate) <-> ADP + Phosphate + D-2-Aminobutanoyl-alanyl-poly(glycerolphosphate)